HIV-1 Env-mediated cell-to-cell fusion-initiated apoptosis in uninfected CD4+ T cells
HIV-Induced Apoptosis: Host Defense and Viral Strategy. David Chisompola, et al. Biology (Basel). 2025 Dec;14(12). PMC12730610, F3

HIV-1 Env-mediated cell-to-cell fusion-initiated apoptosis in uninfected CD4+ T cells. HIV-infected T cells expressing Env gp120/gp41 engage uninfected CD4+ T cells through three sequential steps: (1) Env binding to CD4, (2) co-receptor (CXCR4/CCR5) engagement and viral synapse formation, and (3) membrane fusion (A). This fusion event generates two downstream pathways: (B) mitochondrial apoptosis characterized by BAX activation, BCL-2 suppression, cytochrome c release, and caspase-3/7 activation, and (C) syncytial instability in fused cells that finally progress to apoptotic death. Both pathways culminate in extensive uninfected CD4+ T-cell apoptosis. BCL-2, B-cell lymphoma 2; BAX, Bcl-2-associated X; Cyt c, Cytochrome c

Text mining of the figure suggests these Homo sapiens genes: CXCR4, CCR5, ICAM1, BAX, H2AX
